Reduced-Azurins (cpd28065) in ModelSEED biochemistry

formula R, charge 0

Synonyms: a reduced azurin; azurinred

MetaCyc Reduced-Azurins

Formed in:
- H2O + Arsenite + 2 Oxidized-Azurins <=> 3 H+ + Arsenate + 2 Reduced-Azurins (rxn17216, EC 1.20.9.1)
- H2O + Aralkylamines + 2 Oxidized-Azurins <=> NH3 + 2 H+ + Aryl-Aldehyde + 2 Reduced-Azurins (rxn19177, EC 1.4.9.2)
- Oxidized-Azurins + Primary-Alcohols <=> 2 H+ + Aldehydes + Reduced-Azurins (rxn21646, EC 1.1.9.1)
- 2 Oxidized-Azurins + Primary-Alcohols <=> 2 H+ + Aldehydes + 2 Reduced-Azurins (rxn43205, EC 1.1.9.1)
- H2O + p-Cresol + 4 Oxidized-Azurins <=> 4 H+ + p-Hydroxybenzaldehyde + 4 Reduced-Azurins (rxn44055, EC 1.17.9.1)
- H2O + p-Cresol + 2 Oxidized-Azurins <=> 2 H+ + 4-Hydroxy-benzylalcohol + 2 Reduced-Azurins (rxn45856)
- e- + Oxidized-Azurins <=> Reduced-Azurins (rxn47030)
- 4-Hydroxy-benzylalcohol + 2 Oxidized-Azurins <=> 2 H+ + p-Hydroxybenzaldehyde + 2 Reduced-Azurins (rxn47429)
- Cytochromes-C-Reduced + Oxidized-Azurins <=> Cytochromes-C-Oxidized + Reduced-Azurins (rxn58165)
- e- [outside] + Oxidized-Azurins [inside] <=> Reduced-Azurins [inside] (rxn59174)
- H2O + (+)-Pinoresinol + 2 Oxidized-Azurins <=> 2 H+ + 2 Reduced-Azurins + (+)-6-hydroxypinoresinol (rxn59546)
Consumed in:
- 3 H+ [outside] + Arsenate [outside] + 2 Reduced-Azurins [inside] <=> H2O [outside] + Arsenite [outside] + 2 Oxidized-Azurins [inside] (rxn44214, EC 1.20.9.1)
- 4 H+ [outside] + Arsenate [outside] + 2 Reduced-Azurins [inside] <=> H2O [outside] + H+ [inside] + Arsenite [outside] + 2 Oxidized-Azurins [inside] (rxn57925)